L-valine biosynthesis in Methanocaldococcus jannaschii (strain ATCC 43067 / DSM 2661 / JAL-1 / JCM 10045 / NBRC 100440) (Methanococcus jannaschii)

Class: Amino-acid biosynthesis

Sub-pathway: L-valine from pyruvate
Step 1 of 4: Probable acetolactate synthase large subunit, gene ilvB (MJ0277), UniProt Q57725, EC 2.2.1.6
  2 pyruvate + H(+) = (2S)-2-acetolactate + CO2 [RHEA:25249]
  Cofactors: Mg(2+), thiamine diphosphate
Step 1 of 4: Probable acetolactate synthase small subunit, gene ilvH (MJ0161), UniProt Q57625, EC 2.2.1.6
  2 pyruvate + H(+) = (2S)-2-acetolactate + CO2 [RHEA:25249]
Step 2 of 4: Ketol-acid reductoisomerase (NADP(+)), gene ilvC (MJ1543), UniProt Q58938, EC 1.1.1.86
  (2R)-2,3-dihydroxy-3-methylbutanoate + NADP(+) = (2S)-2-acetolactate + NADPH + H(+) [RHEA:22068]
  (2R,3R)-2,3-dihydroxy-3-methylpentanoate + NADP(+) = (S)-2-ethyl-2-hydroxy-3-oxobutanoate + NADPH + H(+) [RHEA:13493]
  Cofactors: Mg(2+)
  Evidence for the pathway: by sequence model
Step 3 of 4: Dihydroxy-acid dehydratase, gene ilvD (MJ1276), UniProt Q58672, EC 4.2.1.9
  (2R)-2,3-dihydroxy-3-methylbutanoate => 3-methyl-2-oxobutanoate + H2O [RHEA:24809]
  (2R,3R)-2,3-dihydroxy-3-methylpentanoate => (S)-3-methyl-2-oxopentanoate + H2O [RHEA:27694]
  Cofactors: [2Fe-2S] cluster, Mg(2+)
  Function: Functions in the biosynthesis of branched-chain amino acids. Catalyzes the dehydration of (2R,3R)-2,3-dihydroxy-3-methylpentanoate (2,3-dihydroxy-3-methylvalerate) into 2-oxo-3-methylpentanoate (2-oxo-3-methylvalerate) and of (2R)-2,3-dihydroxy-3-methylbutanoate (2,3-dihydroxyisovalerate) into 2-oxo-3-methylbutanoate (2-oxoisovalerate), the penultimate precursor to L-isoleucine and L-valine, respectively.
  Evidence for the pathway: by sequence model
Step 4 of 4: Putative branched-chain-amino-acid aminotransferase, gene ilvE (MJ1008), UniProt Q58414, EC 2.6.1.42
  L-leucine + 2-oxoglutarate = 4-methyl-2-oxopentanoate + L-glutamate [RHEA:18321]
  L-isoleucine + 2-oxoglutarate = (S)-3-methyl-2-oxopentanoate + L-glutamate [RHEA:24801]
  L-valine + 2-oxoglutarate = 3-methyl-2-oxobutanoate + L-glutamate [RHEA:24813]
  Cofactors: pyridoxal 5'-phosphate
  Function: Acts on leucine, isoleucine and valine.
